# interleukin 17 receptor E
KEGG ortholog K05168
Symbol: IL17RE

Pathways
Cytokine-cytokine receptor interaction (map04060)
IL-17 signaling pathway (map04657)

Functional classification
KEGG Orthology (KO) > Brite Hierarchies > Protein families: signaling and cellular processes > Cytokine receptors
Cytokine receptors > Interleukin receptor families > IL17 receptor family

Genes in model organisms
Homo sapiens (human): IL17RE
Mus musculus (house mouse): Il17re
Rattus norvegicus (rat): Il17re
Danio rerio (zebrafish): il17re

Cross-references
GO: 0030368

References
Li TS et al. Identification and functional characterization of a novel interleukin 17 receptor: a possible mitogenic activation through ras/mitogen-activated protein kinase signaling pathway. Cell Signal 18:1287-98 (2006) doi:10.1016/j.cellsig.2005.10.010
